Micos13 (MGI:MGI:2442174)
Organism: Mus musculus
Type: Gene Ontology causal activity model

Annotated activities:
- Micos13 has no recorded molecular function [no data found: GO_REF:0000015]
Other statements:
- Micos13 (located in mitochondrion) [high throughput direct assay: PMID 18614015]